N-succinyldiaminopimelate aminotransferase (Acetylornithine/succinyldiaminopimelate aminotransferase, argD, UniProt P18335)

Organism: Escherichia coli K-12
EC: 2.6.1.11; 2.6.1.17
Copies in the complex: 2

Function
Involved in transaminase activity. Involved in both the arginine and lysine biosynthetic pathways.

Reactions catalysed
N-Succinyl-2-amino-6-ketopimelate + L-Glutamic acid => N-Succinyl-L,L-2,6-diaminopimelate + Oxoglutaric acid